MNXR146362: rll_616

Reaction: adenosine 5'-phosphosulfate (MNXM1103086) + GDP (MNXM1103285) + diphosphate (MNXM11) + phosphate (MNXM9) = GTP (MNXM1103553) + ATP (MNXM3) + sulfate (MNXM58)
Not balanced or not checked.

The same reaction in each source database:
- ModelSEED rxn11356 (rll_616): ATP + GTP + Sulfate = Phosphate + PPi + GDP + APS
